Pathway: fatty acid biosynthesis
Organism: Rhizobium leguminosarum

Class: Lipid metabolism

Member: Acyl carrier protein AcpP, gene acpP, UniProt Q9RG22
  Location: Cytoplasm
  Function: Carrier of the growing fatty acid chain in fatty acid biosynthesis.
  Evidence for the pathway: by sequence model
